Pathway: AMP biosynthesis via de novo pathway
Organism: Sorangium cellulosum (strain So ce56) (Polyangium cellulosum (strain So ce56))

Class: Purine metabolism

Sub-pathway: AMP from IMP
Step 1 of 2: Adenylosuccinate synthetase, gene purA (sce8895), UniProt A9G5S0, EC 6.3.4.4
  IMP + L-aspartate + GTP = N(6)-(1,2-dicarboxyethyl)-AMP + GDP + phosphate + 2 H(+) [RHEA:15753]
  Cofactors: Mg(2+)
  Location: Cytoplasm
  Function: Plays an important role in the de novo pathway of purine nucleotide biosynthesis. Catalyzes the first committed step in the biosynthesis of AMP from IMP.
  Evidence for the pathway: by sequence model
